VHL in the HIF signaling pathway
Dysregulation of ubiquitination modification in renal cell carcinoma. Hongjie You, et al. Front Genet. 2024;15(NA). PMC11693700, F1

The role of VHL in the HIF signaling pathway. VHL ubiquitinate and degrade HIF-1α and HIF-2α

Possible Homo sapiens genes, matched automatically to the figure's text: HIF1A, PDC, EPAS1, VHL, XRCC1, PBRM1
